Pathway figure: Kelch-like chicken erythroid-derived cap “n” collar homology factor-associated protein 1- (Keap1-) NF-E2-related factor 2- (Nrf2) antioxidant response element (ARE) signaling pathway
Paper: Sulforaphane Protects against Cardiovascular Disease via Nrf2 Activation. Yang Bai, et al. Oxid Med Cell Longev. 2015;2015:407580. PMC4637098, F2
Automatic matches of the figure's words to Homo sapiens gene names (unchecked): CUL3, KEAP1, RBX1, NQO1, MAF, JUN
Automatic matches of the figure's words to Mus musculus gene names (unchecked): Cul3, Keap1, Rbx1, Nqo1, Maf, Jun, 106821731

Caption: The Kelch-like chicken erythroid-derived cap “n” collar homology factor-associated protein 1- (Keap1-) NF-E2-related factor 2- (Nrf2) antioxidant response element (ARE) signaling pathway. (a) Keap1-Nrf2 interactions are mediated via the high affinity ETGE motif “hinge” site and the lower affinity DLG motif “latch” site within the Nrf2 Neh2 domain. Under normal cellular conditions, Nrf2 first interacts with the Keap1 dimer through the ETGE hinge and subsequently with the cullin-3- (Cul3-) ring box 1 (Rbx1) complex via the DLG latch motif, which leads to the ubiquitination and degradation of Nrf2. During cellular stress, the hinge and the latch of Nrf2 may be disrupted by changes to Keap1 homodimer formation and translocation to nucleus. (b) The structure of Nrf2, including Neh1–6 domains. (c) Keap1 is composed of distinct structural domains, including the N terminal region (NTR), Broad complex, Tramtrack, and bric-a-brac (BTB) domain, intervening region (IVR), double glycine repeat (DGR; Nrf2 binding region), and C terminal region (CTR).
